KREMEN2
Organism: Homo sapiens
Identifier: Q8NCW0
Protein name: Kremen protein 2

Regulation collected from pathway and interaction resources:
1. DKK1 (Dickkopf-related protein 1) activates KREMEN2 [AlzPathway, CellTalkDB, EMBRACE, Fantom5, HPMR, Ramilowski2015, SIGNOR, SPIKE, STRING, SignaLink3, Wang, connectomeDB2020, iTALK; PMID 16307379, 18786602, 19101658, 12050670, 12527209, 23331499]
2. DKK2 (Dickkopf-related protein 2) acts on KREMEN2 [CellTalkDB, Cellinker, EMBRACE, Fantom5, Ramilowski2015, STRING, Wang, connectomeDB2020, iTALK; PMID 12527209]
3. DKK4 (Dickkopf-related protein 4) acts on KREMEN2 [Cellinker, connectomeDB2020; PMID 12527209]
4. hsa-miR-29a-3p targets the mRNA of KREMEN2 [miRTarBase; PMID 20551325]

Intercellular roles and location: adhesion, cell adhesion, cell surface, extracellular, intracellular, plasma membrane, plasma membrane transmembrane, receptor, transmembrane, transmembrane predicted
SignaLink pathways: WNT